Curated chemical-gene interactions, Comparative Toxicogenomics Database
Organism: Bos taurus

Interactions in context:
- PRKAR1A protein mutant form results in decreased susceptibility to the compound (PMID 27825928)

Effects on cell and tissue processes:
- the compound results in increased regulation of heart rate, in Heart (PMID 1576130)

Compound: Isoproterenol (MeSH D007545)
